MNXR121085: reaction in the MetaNetX namespace

Reaction: NADH + 2-hydroxy-2-methyl-butanal + H(+) = 2-methyl-1,2-butanediol + NAD(+)
Mass and charge balanced.
Compounds:
- NADH (MNXM10; chebi:57945), C21H27N7O14P2, charge -2, SMILES NC(=O)C1=CN([C@@H]2O[C@H](COP(=O)([O-])OP(=O)([O-])OC[C@H]3O[C@@H](N4C=NC5=C4N=CN=C5N)[C@H](O)[C@@H]3O)[C@@H](O)[C@H]2O)C=CC1
- 2-hydroxy-2-methyl-butanal (MNXM164130; metacycM:CPD-19089), C5H10O2, charge 0, SMILES CCC(C)(O)C=O
- H(+) (MNXM1; mnx:PROTON), H, charge 1, SMILES [H+]
- 2-methyl-1,2-butanediol (MNXM164148; chebi:131357), C5H12O2, charge 0, SMILES CCC(C)(O)CO
- NAD(+) (MNXM8; chebi:57540), C21H26N7O14P2, charge -1, SMILES NC(=O)C1=CC=C[N+]([C@@H]2O[C@H](COP(=O)([O-])OP(=O)([O-])OC[C@H]3O[C@@H](N4C=NC5=C4N=CN=C5N)[C@H](O)[C@@H]3O)[C@@H](O)[C@H]2O)=C1
EC numbers: 1.1.1

The same reaction in each source database:
- MetaCyc RXN-17672: 2-methyl-butane-1,2-diol + NAD+ = 2-hydroxy-2-methyl-butanal + NADH + H+
- ModelSEED rxn46274: NAD + 2-methyl-1,2-butanediol = NADH + H+ + 2-hydroxy-2-methyl-butanal
